ccp
Escherichia coli K-12 MG1655, RegulonDB 14.5

Location: 3667791-3669188, reverse strand
Promoter sequences: the transcription start is the capital letter

Genes in order:
1. ccp (b3518): cytochrome c peroxidase

Transcription units:
- ccp, from promoter ccpp (sigma70), start -73 from ccp, sequence tcatgtaattgattgattcctatcaaaaagcgtatctccctgttttttatgatggctttgTctcgcagagacgtttgcagc; activated by OxyR, FNR. Weak evidence, PMID 17464064, 40049517.
